# Enteropathogenic Escherichia coli (EPEC) infection
KEGG disease H00278
Category: Bacterial infectious disease

Enteropathogenic Escherichia coli (EPEC) was the first pathotype of E. coli identified in the 1940s, and remains a common cause of infantile diarrhea in developing countries. EPEC and EHEC strains are characterized by the type III secretion system and its cognate effectors encoded in the locus of enterocyte effacement (LEE), but EPEC does not release diffusible toxins.

[Pathogens]
  Escherichia coli O127:H6
  Escherichia coli O55:H7

[Networks]
  Pathogenic Escherichia coli (nt06180)
  TNF signaling (nt06516)
  TLR signaling (nt06517)
  NLR signaling (nt06521)
  Apoptosis (nt06524)

[Disease pathway maps]
  Pathogenic Escherichia coli infection (hsa05130)

[Classification]
  Human diseases in ICD-11 classification > 01 Certain infectious or parasitic diseases > Gastroenteritis or colitis of infectious origin > Bacterial intestinal infections > 1A03  Intestinal infections due to Escherichia coli
  Pathway-based classification of diseases > Signal transduction > nt06516  TNF signaling
  Pathway-based classification of diseases > Cellular processes > nt06524  Apoptosis
  Pathway-based classification of diseases > Immune system > nt06517  TLR signaling
  Pathway-based classification of diseases > Immune system > nt06521  NLR signaling
  Genome-based classification of infectious diseases > Bacterial infections > Infections caused by enterobacteria

[Cross-references]
  ICD-11: 1A03.0
  MeSH: D004927

[References]
  Ochoa TJ et al. New insights into the epidemiology of enteropathogenic Escherichia coli infection. Trans R Soc Trop Med Hyg 102:852-6 (2008) doi:10.1016/j.trstmh.2008.03.017
